Gluconeogenesis

Organism: Homo sapiens
Source: Reactome R-HSA-70263; GO: gluconeogenesis (GO:0006094)

Gluconeogenesis converts mitochondrial pyruvate to cytosolic glucose 6 phosphate which in turn can be hydrolyzed to glucose and exported from the cell. Gluconeogenesis is confined to cells of the liver and kidney and enables glucose synthesis from molecules such as lactate and alanine and other amino acids when exogenous glucose is not available (reviewed, e.g., by Chourpiliadis & Mohiuddin 2022). Gluconeogenesis occurs in two parts: a network of reactions converts mitochondrial pyruvate to cytosolic phosphoenolpyruvate; then phosphoenolpyruvate is converted to glucose 6 phosphate in a single sequence of cytosolic reactions.
Three variants of the first part of the process are physiologically important. 1) A series of transport and transamination reactions convert mitochondrial oxaloacetate to cytosolic oxaloacetate which is converted to phosphoenolpyruvate by a hormonally regulated, cytosolic isoform of phosphoenolpyruvate carboxykinase. This variant allows regulated glucose synthesis from lactate. 2) Mitochondrial oxaloacetate is reduced to malate, which is exported to the cytosol and re oxidized to oxaloacetate. This variant provides reducing equivalents to the cytosol, needed for glucose synthesis from amino acids such as alanine and glutamine. 3) Constitutively expressed mitochondrial phosphoenolpyruvate carboxykinase catalyzes the conversion of mitochondrial oxaloacetate to phosphoenolpyruvate which may then be transported to the cytosol. The exact path followed by any one molecule of pyruvate through this reaction network is determined by the tissue in which the reactions are occurring, the source of the pyruvate, and the physiological stress that triggered gluconeogenesis.
In the second part of gluconeogenesis, cytosolic phosphoenolpyruvate, however derived, is converted to fructose 1,6 bisphosphate by reactions that are the reverse of steps of glycolysis. Hydrolysis of fructose 1,6 bisphosphate to fructose 6 phosphate is catalyzed by fructose 1,6 bisphosphatase, and fructose 6 phosphate is reversibly isomerized to glucose 6 phosphate.
In all cases, the synthesis of glucose from two molecules of pyruvate requires the generation and consumption of two reducing equivalents as cytosolic NADH + H+. For pyruvate derived from lactate (variants 1 and 3), NADH + H+ is generated with the oxidation of lactate to pyruvate in the cytosol (a reaction of pyruvate metabolism not shown in the diagram). For pyruvate derived from amino acids (variant 2), mitochondrial NADH + H+ generated by glutamate dehydrogenase (a reaction of amino acid metabolism, not shown) is used to reduce oxaloacetate to malate, which is transported to the cytosol and re oxidized, generating cytosolic NADH + H+. The synthesis of glucose from pyruvate also requires the consumption of six high energy phosphates, four from ATP and two from GTP.
PMID: 31335066

Part of: Glucose metabolism

Steps, following the curated links (steps without a link are placed after those that make their inputs):

(1) PC carboxylates PYR to OA
Inputs: HCO3- + ATP + Pyruvate
Outputs: Pi + OA + ADP + H+
Compartment: mitochondrial matrix
Catalyst: PC tetramer, pyruvate carboxylase activity (active unit: Btn-PC) (EC 6.4.1.1)
Activated by: Ac-CoA
Inhibited by: L-Glu | MAL | 2OG
Mitochondrial pyruvate carboxylase (PC) catalyzes the irreversible reaction of pyruvate (PYR), bicarbonate (HCO3-), and ATP to form oxaloacetate (OA), ADP, phosphate, (Pi), and H+. The enzyme is biotinylated and is active as a tetramer. The protein structure and function have been characterized in detail (Jitrapakdee et al., 2008; Jitrapakdee & Wallace, 1999; Lopez-Alonso et al., 2022). The reaction proceeds in two steps, with the biotin modification carboxylated first (Wexler et al., 1998). It is highly sensitive to activation by acetyl-CoA and gets inhibited by 2-oxoglutarate, L-malate, and L-glutamate (Scrutton & White, 1974; Jitrapakdee et al., 2008). Activation of PC by acetyl-CoA produced from lipolysis and leading to excess gluconeogenesis is the central mechanism of metabolic syndrome and diabetes (reviewed in Lao-On et al., 2018). Both normal and defective forms of the human enzyme have been described, with deficiency leading to lactic acidosis and potentially intellectual disability and death (MIM:266150; Carbone & Robinson, 2003; reviewed in Marin-Valencia et al., 2010).
Where:
  HCO3- = hydrogencarbonate
  OA = oxaloacetate(2-)
  PC tetramer = complex of Mn2+, 4 Btn-PC
  Btn-PC: with N6-biotinyl-L-lysine at 1144
  Ac-CoA = acetyl-CoA(4-)
  L-Glu = L-glutamate(1-)
  MAL = (S)-malate(2-)
  2OG = 2-oxoglutarate(2-)
PMID: 29362846, 12437512, 20598931, 10229653, 9585002, 36261450, 18613815, 4826475
Follows, from another pathway: MPC1:MPC2 imports PYR, H+ to mitochondrial matrix (in Pyruvate metabolism); FAHD1 dimer hydrolyses OA to PYR (in Pyruvate metabolism); ME2 tetramer decarboxylates MAL to PYR (in Pyruvate metabolism); ME3 tetramer decarboxylates MAL to PYR (in Pyruvate metabolism); DLAT trimer transfers acetyl to CoA (in PDH complex synthesizes acetyl-CoA from PYR)
Followed by: PCK2 phosphorylates OA to yield PEP
Leads on, in another pathway, to: FAHD1 dimer hydrolyses OA to PYR (in Pyruvate metabolism); GOT2 transaminates OA and L-Glu (in Malate-aspartate shuttle); CS acetylates OA to citrate (in Citric acid cycle (TCA cycle))

(2) PCK1 phosphorylates OA to yield PEP
Inputs: OA + GTP
Outputs: PEP + GDP + CO2
Compartment: cytosol
Catalyst: PCK1, phosphoenolpyruvate carboxykinase (GTP) activity (EC 4.1.1.32)
The transfer of a high-energy phosphate bond from GTP to oxaloacetate (OA), to form phosphoenolpyruvate (PEP), GDP, and CO2, is catalyzed by cytosolic phosphoenolpyruvate carboxykinase PCK1 (Dunten et al. 2002). This reaction is irreversible under physiological conditions.
Where:
  PEP = phosphonatoenolpyruvate
PMID: 11851336
Follows, from another pathway: PXLP-K259-GOT1 transaminates 2-OG and L-Asp (in Malate-aspartate shuttle)
Followed by: step 3

(3) Enolase dimers (ENO1,2,3) convert PEP to 2PG
Inputs: PEP + H2O
Outputs: 2PG
Compartment: cytosol
Catalyst: enolase dimer, phosphopyruvate hydratase activity (active unit: ENO monomers) (EC 4.2.1.11)
Cytosolic enolase dimers catalyze the reversible reaction of phosphoenolpyruvate (PEP) and water to form 2-phosphoglycerate (2PG). Three enolase isozymes have been purified and biochemically characterized. The alpha isoform (ENO1) is widely expressed (Giallongo et al. 1986). The beta isoform (ENO3) is expressed in muscle. Evidence for its function in vivo in humans comes from studies of a patient in whom a point mutation in the gene encoding the enzyme was associated specifically with reduced enolase activity in muscle extracts, and with other symptoms consistent with a defect in glycolysis (Comi et al. 2001). The gamma isoform of human enolase (ENO2) is normally expressed in neural tissue. It is not known to have distinctive biochemical functions, but is of possible clinical interest as a marker of some types of neuroendocrine and lung tumors (McAleese et al. 1988). A fourth candidate isozyme, ENO4, has been identified in the human and mouse genomes. The mouse form of the gene encodes a protein with enolase activity that is expressed in sperm and whose disruption is associated with abnormal sperm morphology (Nakamura et al. 2013).
Where:
  2PG = 2-phosphonato-D-glycerate(3-)
  enolase dimer = any of enolase 1 dimer, (alpha), enolase 2 dimer, (gamma, neuronal), enolase 3 dimer, (beta, muscle), enolase 4 dimer
  enolase 1 dimer, (alpha) = complex of Mg2+, 2 ENO1
  enolase 2 dimer, (gamma, neuronal) = complex of Mg2+, 2 ENO2
  enolase 3 dimer, (beta, muscle) = complex of 2 ENO3, Mg2+
  enolase 4 dimer = complex of 2 ENO4, Mg2+
PMID: 3529090, 11506403, 23446454, 3208766
Follows, from another pathway: SLC25A1 may exchange mitochondrial PEP for cytosolic anion (in Organic anion transport by SLC5/17/25 transporters)
Followed by: step 4

(4) PGAM dimers isomerise 2PG to 3PG
Inputs: 2PG
Outputs: 3PG
Compartment: cytosol
Catalyst: PGAM dimers, phosphoglycerate mutase activity (active unit: PGAM monomers) (EC 5.4.2.11, 5.4.2.12)
Cytosolic phosphoglycerate mutase dimers (PGAM1,2) catalyze the reversible isomerisation of 2- and 3-phosphoglycerate (2PG; 3PG). There are two isoforms of this enzyme, PGAM1 (isoform B) and PGAM2 (isoform M). In the body, erythrocytes express only PGAM1, while skeletal muscle expresses only PGAM2. Other tissues express both isoforms (Omenn & Cheung 1974; Repiso et al. 2005; Tsujino et al. 1993).
Where:
  3PG = 3-phosphonato-D-glycerate(3-)
  PGAM dimers = any of phosphoglycerate mutase 1 dimer, phosphoglycerate mutase 2 dimer
  phosphoglycerate mutase 1 dimer = complex of 2 PGAM1
  phosphoglycerate mutase 2 dimer = complex of 2 PGAM2
PMID: 15710582, 4827367, 8447317
Followed by: step 5

(5) PGK complexes (PGK1,2) phosphorylate 3PG to form 1,3BPG
Inputs: 3PG + ATP
Outputs: ADP + 1,3BPG
Compartment: cytosol
Catalyst: PGK complexes, phosphoglycerate kinase activity (active unit: PGK monomers) (EC 2.7.2.3)
Cytosolic phosphoglycerate kinase (PGK) complexed with magnesium catalyzes the reversible phosphorylation of 3-phosphoglycerate (3PG) to form 1,3-bisphosphoglycerate (1,3BPG) (Chen et al. 1976; Huang et al. 1980a, 1980b; Yoshida & Watanabe 1972).
Where:
  1,3BPG = 3-phosphonato-D-glyceroyl phosphate(4-)
  PGK complexes = any of PGK1 complex, PGK2 complex
  PGK1 complex = complex of PGK1, Mg2+
  PGK2 complex = complex of Mg2+, PGK2
PMID: 5009693, 1278465, 7391027, 6771269
Followed by: step 6
Leads on, in another pathway, to: BPGM dimer isomerises 1,3BPG to 2,3BPG (in Glycolysis)

(6) GAPDH tetramers reduce 1,3BPG to GA3P
Inputs: NADH + 1,3BPG + H+
Outputs: GA3P + Pi + NAD
Compartment: cytosol
Catalyst: GAPDH tetramers, glyceraldehyde-3-phosphate dehydrogenase (NAD+) (phosphorylating) activity (active unit: GAPDH monomers) (EC 1.2.1.12)
The reversible reduction of 1,3BPG (1,3-bisphosphoglycerate) to form G3P (glyceraldehyde-3-phosphate) is catalyzed by cytosolic GAPDH (glyceraldehyde-3-phosphate dehydrogenase) tetramer.
There are multiple human GAPDH-like pseudogenes, but only one GAPDH gene expressed in somatic tissue (Benham and Povey 1989). Consistent with this conclusion, the homogeneous enzymes purified from various human tissues had indistinguishable physical and immunochemical properties (Heinz and Freimuller 1982), and studies of human erythrocytes of various ages suggested that variant forms of the enzyme arise as a result of post-translational modifications (Edwards et al. 1976). There is, however, an authentic second isoform of GAPDH whose expression is confined to spermatogenic cells of the testis (Welch et al. 2000).
Where:
  GA3P = D-glyceraldehyde 3-phosphate(2-)
  GAPDH tetramers = any of glyceraldehyde-3-phosphate dehydrogenase tetramer, glyceraldehyde-3-phosphate dehydrogenase, testis-specific, tetramer
  glyceraldehyde-3-phosphate dehydrogenase tetramer = complex of 4 GAPDH
  glyceraldehyde-3-phosphate dehydrogenase, testis-specific, tetramer = complex of 4 GAPDHS
PMID: 3170585, 10714828, 7144574, 183598
Followed by: step 7, step 8

(7) TPI1 dimer isomerizes GA3P to DHAP
Inputs: GA3P
Outputs: DHAP
Compartment: cytosol
Catalyst: TPI1 dimer, triose-phosphate isomerase activity (active unit: TPI1) (EC 5.3.1.1)
The reversible conversion of GA3P (glyceraldehyde-3-phosphate) to DHAP (dihydroxyacetone phosphate) is catalyzed by cytosolic TPI1 (triose phosphate isomerase) (Watanabe et al. 1996; Lu et al. 1984).
Where:
  DHAP = glycerone phosphate(2-)
  TPI1 dimer = complex of 2 TPI1
PMID: 8571957, 6434534
Followed by: step 8

(8) Aldolase tetramers convert GA3P and DHAP to F1,6PP
Inputs: GA3P + DHAP
Outputs: F1,6PP
Compartment: cytosol
Catalyst: aldolase tetramer, fructose-bisphosphate aldolase activity (active unit: aldolase monomer) (EC 4.1.2.13)
In this freely reversible cytosolic reaction, DHAP (dihydroxyacetone phosphate) and GA3P (D-glyceraldehyde 3-phosphate) react to form F1,6PP (D-fructose 1,6-bisphosphate). The active form of aldolase, the enzyme that catalyzes the reaction, is a homotetramer. Three aldolase isozymes have been identified which differ in their patterns of expression in various adult tissues and during development but are otherwise functionally indistinguishable (Ali and Cox 1995; Dunbar and Fothergill-Gilmore 1988).
Where:
  F1,6PP = beta-D-fructofuranose 1,6-bisphosphate(4-)
  aldolase tetramer = any of fructose-bisphosphate aldolase A, class I holoenzyme, ALDOB tetramer, fructose-bisphosphate aldolase C, class I holoenzyme
  fructose-bisphosphate aldolase A, class I holoenzyme = complex of 4 ALDOA
  ALDOB tetramer = complex of 4 ALDOB
  fructose-bisphosphate aldolase C, class I holoenzyme = complex of 4 ALDOC(1-364)
PMID: 7717389, 3355497
Followed by: step 9

(9) FBP tetramers hydrolyze F1,6PP to Fru(6)P
Inputs: F1,6PP + H2O
Outputs: Fru(6)P + Pi
Compartment: cytosol
Catalyst: FBP tetramer, fructose 1,6-bisphosphate 1-phosphatase activity (active unit: FBP monomers) (EC 3.1.3.11)
Inhibited by: AMP
Cytosolic FBP (fructose-1,6-bisphosphatase) tetramers catalyze the physiologically irreversible hydrolysis of F1,6PP (fructose-1,6-bisphosphate) to form Fru(6)P (fructose-6-phosphate) and Pi (orthophosphate). In the body, two isoforms of the enzyme are expressed, one ubiquitous and one muscle-specific (Kikawa et al. 1997; Tillmann and Eschrich 1998).
Where:
  Fru(6)P = beta-D-fructofuranose 6-phosphate(2-)
  FBP tetramer = any of FBP1 tetramer, FBP2 tetramer
  FBP1 tetramer = complex of 4 Mg2+, 4 FBP1
  FBP2 tetramer = complex of 4 Mg2+, 4 FBP2
PMID: 9382095, 9678974
Followed by: step 10

(10) GPI dimer isomerizes Fru(6)P to G6P
Inputs: Fru(6)P
Outputs: G6P
Compartment: cytosol
Catalyst: GPI dimer, glucose-6-phosphate isomerase activity (active unit: GPI) (EC 5.3.1.9)
The reversible isomerization of Fru(6)P (fructose-6-phosphate) to form G6P (glucose-6-phosphate) is catalyzed by cytosolic GPI (phosphoglucose isomerase) dimer (Noltman 1972; Tsuboi et al. 1958; Xu and Beutler 1994).
Where:
  G6P = alpha-D-glucose 6-phosphate(2-)
  GPI dimer = complex of 2 GPI
PMID: 7989588, 13538944
Follows, from another pathway: TIGAR converts D-fructose-2,6-bisphosphate to D-fructose 6-phosphate (in TP53 Regulates Metabolic Genes)
Followed by: step 11
Leads on, in another pathway, to: PGM2L1:Mg2+ phosphorylates G6P to G1,6BP (in Glycolysis); G6PD multimers dehydrogenate G6P (in Pentose phosphate pathway)

(11) SLC7A4 exchanges G6P for Pi across the ER membrane
Inputs: G6P [cytosol] + Pi [endoplasmic reticulum lumen]
Outputs: Pi [cytosol] + G6P [endoplasmic reticulum lumen]
Catalyst: SLC37A4 [endoplasmic reticulum membrane], glucose 6-phosphate:phosphate antiporter activity
The SLC37A4 transport protein in the endoplasmic reticulum membrane mediates the exchange of cytosolic G6P (glucose-6-phosphate) and Pi (orthophosphate) from the endoplasmic reticulum lumen. Defects in this transporter are associated with glycogen storage disease type Ib (Gerin et al. 1997; Chen et al. 2008; Veiga-da-Cunha et al. 1998).
PMID: 18337460, 9428641, 9758626
Follows, from another pathway: PGM1:Mg2+ isomerises G1P to G6P (in Glycogen breakdown (glycogenolysis))
Followed by: step 12

(12) G6PC hydrolyzes G6P to Glc and Pi (liver)
Inputs: H2O + G6P
Outputs: Pi + Glc
Compartment: endoplasmic reticulum lumen
Catalyst: G6PC (G6PC1) [endoplasmic reticulum membrane], glucose-6-phosphatase activity (EC 3.1.3.9)
Glucose-6-phosphatase (G6PC) associated with the inner face of the endoplasmic reticulum membrane catalyzes the hydrolysis of glucose-6-phosphate (G6P) to glucose (Glc) and orthophosphate (Pi). This reaction is essentially irreversible (Lei et al. 1993, Ghosh et al. 2002). Defects in G6PC are the cause of glycogen storage disease type 1a (Lei et al. 1993, 1995, Chou and Mansfield 2008).
Where:
  Glc = D-glucopyranose
PMID: 7573034, 18449899, 8211187, 11879177, 12093795
Followed by: step 13

(13) Efflux of Glc from the endoplasmic reticulum
Inputs: Glc [endoplasmic reticulum lumen]
Outputs: Glc [extracellular region]
Glucose (Glc) generated within the endoplasmic reticulum is exported from the cell. Several mechanisms for this transport process have been proposed but experimental data remain incomplete and contradictory (e.g., Hosokawa and Thorens 2002; Fehr et al. 2005; Van Schaftingen and Gerin 2002).
PMID: 16314530, 11882499, 11879177

Other enzymes or compartments for the same reactions (alternatives, not further steps):

Alternative to step 11: SLC37A1, SLC37A2 exchange G6P for Pi across the ER membrane
Inputs: G6P [cytosol] + Pi [endoplasmic reticulum lumen]
Outputs: Pi [cytosol] + G6P [endoplasmic reticulum lumen]
Catalyst: SLC37A1,2 [endoplasmic reticulum membrane], glucose 6-phosphate:phosphate antiporter activity (active unit: SLC37A1,2)
The SLC37A1 and SLC37A2 transport proteins mediate the exchange of G6P (glucose-6-phosphate) and Pi (orthophosphate) across lipid bilayer membranes in vitro, and both proteins are located in the endoplasmic reticulum membrane. Their physiological function, however, is unknown (Pan et al. 2011; Chou et al. 2013).
Where:
  SLC37A1,2 = any of SLC37A1, SLC37A2-2
PMID: 21949678, 23506893

Alternative to step 12: G6PC3 hydrolyzes G6P to form Glc and Pi (ubiquitous)
Inputs: H2O + G6P
Outputs: Pi + Glc
Compartment: endoplasmic reticulum lumen
Catalyst: G6PC3 [endoplasmic reticulum membrane], glucose-6-phosphatase activity (EC 3.1.3.9)
Glucose-6-phosphatase 3 (G6PC3) associated with the endoplasmic reticulum membrane catalyzes the hydrolysis of glucose-6-phosphate (G6) to glucose (Glc) and orthophosphate (Pi). This reaction is essentially irreversible (Guionie et al. 2003; Ghosh et al. 2004). In the body, this enzyme is ubiquitously expressed; mutations that inactivate it are associated with severe congenital neutropenia (but not with fasting hypoglycemia or lactic acidemia) (Boztug et al. 2009).
PMID: 19118303, 14718531, 12965222

Alternative to step 12: G6PC2 hydrolyzes G6P to form Glc and Pi (islet)
Inputs: H2O + G6P
Outputs: Pi + Glc
Compartment: endoplasmic reticulum lumen
Catalyst: G6PC2 [endoplasmic reticulum membrane], glucose-6-phosphatase activity (EC 3.1.3.9)
G6PC2 (Glucose-6-phosphatase 2), associated with the endoplasmic reticulum membrane catalyzes the hydrolysis of glucose-6-phosphate (G6P) to glucose (Glc) and orthophosphate (Pi). This reaction is essentially irreversible. This enzyme is expressed in islet cells of the pancreas (Petrolonis et al. 2004).
PMID: 14722102

Alternative to step 2: PCK2 phosphorylates OA to yield PEP
Inputs: OA + GTP
Outputs: PEP + GDP + CO2
Compartment: mitochondrial matrix
Catalyst: PCK2, phosphoenolpyruvate carboxykinase (GTP) activity (active unit: PCK2) (EC 4.1.1.32)
PCK2 (phosphoenolcarboxykinase), located in the mitochondrial matrix, catalyzes the physiologically irreversible reaction of oxaloacetate (OA) and GTP to form phosphoenolpyruvate (PEP), GDP, and CO2 (Modaressi et al. 1996, 1998).
PMID: 8645161, 9657976
Leads on, in another pathway, to: SLC25A1 may exchange mitochondrial PEP for cytosolic anion (in Organic anion transport by SLC5/17/25 transporters)

Participating genes (26): ALDOA, ALDOB, ALDOC, ENO1, ENO2, ENO3, ENO4, FBP1, FBP2, G6PC1, G6PC2, G6PC3, GAPDH, GAPDHS, GPI, PC, PCK1, PCK2, PGAM1, PGAM2, PGK1, PGK2, SLC37A1, SLC37A2, SLC37A4, TPI1